Acetyl-CoA biosynthesis in Deinococcus geothermalis (strain DSM 11300 / CIP 105573 / AG-3a)

Class: Metabolic intermediate biosynthesis

Sub-pathway: acetyl-CoA from acetate
Step 1 of 2: Acetate kinase, gene ackA (Dgeo_0052), UniProt Q1J2C9, EC 2.7.2.1
  acetate + ATP = acetyl phosphate + ADP [RHEA:11352]
  Cofactors: Mg(2+), Mn(2+)
  Location: Cytoplasm
  Evidence for the pathway: by sequence model
Step 2 of 2: Phosphate acetyltransferase, gene pta (Dgeo_0051), UniProt Q1J2D0, EC 2.3.1.8
  acetyl-CoA + phosphate = acetyl phosphate + CoA [RHEA:19521]
  Location: Cytoplasm
  Function: Involved in acetate metabolism.
